PTN: innate immunity interactions
Curated in InnateDB. Organism: Homo sapiens.

- PTN interacts with STAT1 (transcriptional regulation; PTN dna). electrophoretic mobility supershift assay, monocyte, peripheral blood, PMID 19917672; chromatin immunoprecipitation assays, monocyte, peripheral blood, PMID 19917672
- PTN interacts with STAT3 (transcriptional regulation; PTN dna). chromatin immunoprecipitation assays, monocyte, peripheral blood, PMID 19917672